DPP3 (Homo sapiens): relations recorded in Comparative Toxicogenomics Database
Pathway Commons computed the links between genes from records about chemicals. Many just mean that two genes share a chemical or a treatment in the cited papers.

DPP3 controls expression of NQO1.
DPP3 is affected by CH-223191 [PMID 28655636]; Cuprizon [PMID 34122009]; LY294002 [PMID 17360324]; Ro 31-8220 [PMID 17360324]; Spinorphin [PMID 10873616]; aflatoxin B1 [PMID 30157460]; aristolochic acid A [PMID 33212167]; benzatropine [PMID 34122009]; benzo[a]pyrene [PMID 27901495, 30157460]; bisphenol F [PMID 34186270]; cisplatin [PMID 21858171]; clozapine [PMID 34122009]; cyclosporin A [PMID 20106945]; disodium selenite [PMID 18175754]; doxorubicin [PMID 29385562]; isotretinoin [PMID 20436886]; nickel atom [PMID 24084258, 25583101]; paracetamol [PMID 22230336]; piroxicam [PMID 21858171]; sodium arsenite [PMID 29361514, 34032870]; sunitinib [PMID 31533062]; tetrahydropalmatine [PMID 20109541]; tunicamycin [PMID 22378314]; valproic acid [PMID 25064622, 25979313, 29154799].